enabled by YGL015C Scer
GO-CAM causal activity model. Organism: Saccharomyces cerevisiae S288C.
Gene products: BIL2

Activities:
1. activity of BIL2 [direct assay: PMID 33634134]
   is causally upstream of or within negative regulation of formin-nucleated actin cable assembly [direct assay: PMID 33634134]
Other statements:
- BIL2 (located in cytosol) [direct assay: PMID 33634134]
- BIL2 (located in secretory vesicle) [direct assay: PMID 33634134]
- BIL2 (located in site of polarized growth) [direct assay: PMID 33634134]